# PRDX1
Organism: Homo sapiens

Complexes listed under this subunit:
PI4K2A-PRDX1 complex: PRDX1, PI4K2A [CORUM; PMID 23676666]
PRDX1, SIRT5 [PDB; PDB:8z55, PDB:8z56, PDB:8z54, PDB:8z58, PDB:8z57]
PRDX1 x6 [PDB; PDB:9b7a, PDB:8x71, PDB:8x73, PDB:4xcs, PDB:9lnh, PDB:7wet, PDB:7weu]
Sulphiredoxin-peroxiredoxin complex: PRDX1 x2, SRXN1 x2 [CORUM, Compleat, PDB; PMID 18172504; PDB:7lj1, PDB:2rii, PDB:3hy2]